A KEGG ortholog group

Pathways:
- Microbial metabolism in diverse environments (map01120)
- Legionellosis (map05134)

Name of this ortholog: effector protein LidA
KEGG ortholog K15481
Symbol: lidA

References:
- Newton HJ et al. Molecular pathogenesis of infections caused by Legionella pneumophila. Clin Microbiol Rev 23:274-98 (2010) doi:10.1128/CMR.00052-09
- Machner MP and Isberg RR. Targeting of host Rab GTPase function by the intravacuolar pathogen Legionella pneumophila. Dev Cell 11:47-56 (2006) doi:10.1016/j.devcel.2006.05.013
- Hubber A and Roy CR. Modulation of host cell function by Legionella pneumophila type IV effectors. Annu Rev Cell Dev Biol 26:261-83 (2010) doi:10.1146/annurev-cellbio-100109-104034
